Organism: Homo sapiens
Category: Metabolite Pathway / Metabolic

## Proteins
Cytochrome P450 3A4 (CYP3A4, P08684)

## Compounds and other labels in the diagram
Liver; Sulfamethazine

## Summary
Metabolites of Sulfamethazine are predicted with biotransformer.

## References
PMID 35536252, PMID 11181494, PMID 3460094, PMID 3267210

Pathway: Sulfamethazine Predicted Metabolism Pathway (SMP0174728, PW176406)